Enzyme Activators
Homo sapiens, Comparative Toxicogenomics Database, MeSH D020536

Enzyme Activators results in increased activity of protein:
- SIRT1 (PMID 25707573)

Interactions in context:
- [Enzyme Activators results in increased activity of SIRT1 protein] inhibits the reaction [TGFB2 protein results in increased expression of ACTA2 mRNA] (PMID 25707573)
- [Enzyme Activators results in increased activity of SIRT1 protein] inhibits the reaction [TGFB2 protein results in increased expression of ACTA2 protein] (PMID 25707573)
- [Enzyme Activators results in increased activity of SIRT1 protein] which results in decreased expression of ACTA2 protein (PMID 25707573)
- [Enzyme Activators results in increased activity of SIRT1 protein] inhibits the reaction [TGFB2 protein results in increased expression of EP300 protein] (PMID 25707573)
- [Enzyme Activators results in increased activity of SIRT1 protein] which results in decreased expression of EP300 protein (PMID 25707573)

Effects on cell and tissue processes:
- [Enzyme Activators results in increased activity of SIRT1 protein] inhibits the reaction [TGFB2 protein results in increased positive regulation of collagen biosynthetic process], in Skin, Fibroblasts, Cells, Cultured (PMID 25707573)
- [Enzyme Activators results in increased activity of SIRT1 protein] which results in decreased positive regulation of collagen biosynthetic process, in Skin, Fibroblasts, Cells, Cultured (PMID 25707573)
- Enzyme Activators results in increased regulation of translational initiation by eIF2 alpha phosphorylation, in Hepatocytes, Cell Line, Tumor (PMID 29289645)
- [Enzyme Activators results in increased regulation of translational initiation by eIF2 alpha phosphorylation] which results in increased expression of VLDLR mRNA, in Hepatocytes, Cell Line, Tumor (PMID 29289645)
- [Enzyme Activators results in increased regulation of translational initiation by eIF2 alpha phosphorylation] which results in increased expression of VLDLR protein, in Hepatocytes, Cell Line, Tumor (PMID 29289645)
